MNXR202610: reaction in the MetaNetX namespace

Reaction: adenosine 3',5'-bisphosphate (MNXM1103458) + deoxycholate 3-sulfate (MNXM1379643) + H(+) (MNXM1) = 3'-phosphoadenylyl sulfate (MNXM1104555) + deoxycholate (MNXM738432)
Mass and charge balanced.
Compounds:
- adenosine 3',5'-bisphosphate (MNXM1103458; chebi:58343), C10H11N5O10P2, charge -4, SMILES NC1=NC=NC2=C1N=CN2[C@@H]1O[C@H](COP(=O)([O-])[O-])[C@@H](OP(=O)([O-])[O-])[C@H]1O
- deoxycholate 3-sulfate (MNXM1379643; chebi:195622), C24H38O7S, charge -2, SMILES C[C@H](CCC(=O)[O-])[C@H]1CC[C@H]2[C@@H]3CC[C@@H]4C[C@H](OS(=O)(=O)[O-])CC[C@]4(C)[C@H]3C[C@H](O)[C@]12C
- H(+) (MNXM1; mnx:PROTON), H, charge 1, SMILES [H+]
- 3'-phosphoadenylyl sulfate (MNXM1104555; chebi:58339), C10H11N5O13P2S, charge -4, SMILES NC1=NC=NC2=C1N=CN2[C@@H]1O[C@H](COP(=O)([O-])OS(=O)(=O)[O-])[C@@H](OP(=O)([O-])[O-])[C@H]1O
- deoxycholate (MNXM738432; chebi:23614), C24H39O4, charge -1, SMILES C[C@H](CCC(=O)[O-])[C@H]1CC[C@H]2[C@@H]3CC[C@@H]4C[C@H](O)CC[C@]4(C)[C@H]3C[C@H](O)[C@]12C

The same reaction in each source database:
- Rhea 77203: deoxycholate + 3'-phosphoadenylyl sulfate = deoxycholate 3-sulfate + adenosine 3',5'-bisphosphate + H(+)
